Caption: Schematic presentation of the signaling pathway induced by HCV for metabolic regulation. Based on our previous and current observations, we propose that HCV may interrupt at different nodes of the metabolic signaling pathway for insulin resistance and lipid metabolism. Core protein activates JNK and upregulates IRS Ser312 phosphorylation, thus inhibiting glucose uptake (). On the other hand, core protein inhibits phospho-FoxO1 and 14-3-3 protein interaction and thus may impair FoxO1 translocation from the nucleus to the cytoplasm, or activated JNK may have a role in the regulation of FoxO1 phosphorylation (). This leads to upregulation of G6P in the nucleus and enables an increase in glucose synthesis. HCV inactivates FoxA2 by increasing cytoplasmic translocation, leading to lower levels of MTP activity and ApoB secretion. Bold arrow pointing upward (↑) represent activation, downward-pointing arrows (↓) represent repression, and blunt arrows (⊥) represent blockade of signaling.
Paper: Hepatitis C Virus Differentially Modulates Activation of Forkhead Transcription Factors and Insulin-Induced Metabolic Gene Expression . Arup Banerjee, et al. J Virol. 2010 Jun;84(12):5936-5946. PMC2876629, F8
Pathway figure: Schematic presentation of the signaling pathway induced by HCV for metabolic regulation
